MNXR207154: reaction in the MetaNetX namespace

Reaction: (2E)-hexadecenoyl-CoA + sn-glycerol 3-phosphate = 1-(9Z-Hexadecenoyl)-Glycero-3-Phosphate + CoA
Mass and charge balanced.

The same reaction in each source database:
- VMH r1186: trans-Hexadec-2-enoyl-CoA + Glycerol 3-phosphate => Coenzyme A + 1-(9Z-Hexadecenoyl)-Glycero-3-Phosphate
